Relations between molecules in a Homo sapiens pathway from HumanCyc.
The pairs below are inferred automatically from reactions and complexes. Any citations are for those, not for the pair itself.

Each of triparanol, N-[(2-chlorophenyl)methyl]-1-[4-[[(2-chlorophenyl)methylamino]methyl]cyclohexyl]methanamine affects DHCR7 [PMID 9465114, 9634533, 9653161, 9683613].
Each of selenite(2-), tellurite affects SQLE [PMID 10666321].
zaragozic acid C affects FDFT1 [PMID 7864626].
DHCR24 catalyses a step that precedes the step catalysed by KCNH7 [PMID 3037232, 10786622, 11519011, 12189593]; SC5D [PMID 3037232, 10344195, 10786622, 11519011, 12189593, 17984220 and 2 more].
EBP catalyses a step that precedes the step catalysed by KCNH7 [PMID 9291139, 9894009, 10391219, 10786622, 11969204, 12133002 and 1 more]; SC5D [PMID 2422166, 3997841, 9291139, 9894009, 10344195, 10391218 and 8 more].
FDFT1 catalyses a step that precedes the step catalysed by SQLE [PMID 7864626, 10666321, 10896663].
HSD17B7 catalyses a step that precedes the step catalysed by EBP [PMID 2422166, 9894009, 10391218, 10391219, 11969204, 12133002 and 1 more].
KCNH7 catalyses a step that precedes the step catalysed by DHCR7 [PMID 9291139, 9465114, 9634533, 9653161, 9683613, 10786622 and 2 more].
LSS catalyses a step that precedes the step catalysed by DHCR24 [PMID 1577721, 3356951, 3746668, 5918048, 8593458, 14404284 and 3 more].
NSDHL catalyses a step that precedes the step catalysed by HSD17B7 [PMID 4401584, 10710235, 11969204, 12829805, 14506130].
SC5D catalyses a step that precedes the step catalysed by DHCR7 [PMID 3997841, 9291139, 9465114, 9634533, 9653161, 9683613 and 9 more].
SQLE catalyses a step that precedes the step catalysed by LSS [PMID 5918048, 8593458, 10666321, 14766201].
squalene is consumed under control of SQLE [PMID 10666321].
(S)-2,3-epoxysqualene is consumed under control of LSS [PMID 5918048, 8593458, 14766201, 17925399, 17925400, 18830876 and 1 more].
lanosterol is consumed under control of DHCR24 [PMID 1577721, 3356951, 3746668, 14404284, 23050906, 24095826].
5alpha-cholest-8-en-3beta-ol is consumed under control of EBP [PMID 10391218, 10391219, 11111101, 11969204, 14404284, 26114596].
5alpha-cholest-7-en-3beta-ol is consumed under control of KCNH7 [PMID 10786622, 12189593]; SC5D [PMID 10344195, 10786622, 12189593, 12812989, 14404284, 26114596].
2-trans,6-trans-farnesyl diphosphate(3-) is consumed under control of FDFT1 [PMID 1318747, 7864626, 10896663].
cholesta-5,7-dien-3beta-ol is consumed under control of DHCR7 [PMID 9465114, 9634533, 9653161, 9683613, 14404284, 15670717 and 2 more].
presqualene diphosphate(3-) is consumed under control of FDFT1 [PMID 7864626].
4,4-dimethyl-8,14-cholestadien-3beta-ol is consumed under control of LBR [PMID 11969204]; TM7SF2.
Each of 3beta-hydroxy-4beta-methyl-5alpha-cholest-8-ene-4alpha-carboxylate, 3beta-hydroxy-5alpha-cholest-8-ene-4alpha-carboxylate is consumed under control of NSDHL [PMID 10710235, 11969204].
Each of 4alpha-methyl-5alpha-cholest-8-en-3-one, 5alpha-cholest-8-en-3-one is consumed under control of HSD17B7 [PMID 12829805].
squalene is used to produce (S)-2,3-epoxysqualene [PMID 1964954, 10666321].
(S)-2,3-epoxysqualene is used to produce lanosterol [PMID 5918048, 8593458, 14766201, 17925399, 17925400, 18830876 and 1 more].
lanosterol is used to produce 24,25-dihydrolanosterol [PMID 14404284, 23050906, 24095826].
5alpha-cholest-8-en-3beta-ol is used to produce 5alpha-cholest-7-en-3beta-ol [PMID 4475632, 5810070, 10391218, 10391219, 11111101, 12133002 and 2 more].
5alpha-cholest-7-en-3beta-ol is used to produce cholesta-5,7-dien-3beta-ol [PMID 10344195, 12189593, 12812989, 14404284, 26114596].
2-trans,6-trans-farnesyl diphosphate(3-) is used to produce presqualene diphosphate(3-) [PMID 1527001, 7864626, 8509416, 11108725, 17180682].
cholesta-5,7-dien-3beta-ol is used to produce cholesterol [PMID 9465114, 14404284, 15670717, 26114596].
24,25-dihydrolanosterol is used to produce 4,4-dimethyl-8,14-cholestadien-3beta-ol, formate.
presqualene diphosphate(3-) is used to produce squalene [PMID 1527001, 7864626, 8509416, 10449533].
4,4-dimethyl-8,14-cholestadien-3beta-ol is used to produce 4,4-dimethyl-5alpha-cholest-8-en-3beta-ol.
4,4-dimethyl-5alpha-cholest-8-en-3beta-ol is used to produce 3beta-hydroxy-4beta-methyl-5alpha-cholest-8-ene-4alpha-carboxylate.
3beta-hydroxy-4beta-methyl-5alpha-cholest-8-ene-4alpha-carboxylate is used to produce 4alpha-methyl-5alpha-cholest-8-en-3-one.
4alpha-methyl-5alpha-cholest-8-en-3-one is used to produce 4alpha-methyl-5alpha-cholest-8-en-3beta-ol.
4alpha-methyl-5alpha-cholest-8-en-3beta-ol is used to produce 3beta-hydroxy-5alpha-cholest-8-ene-4alpha-carboxylate.
3beta-hydroxy-5alpha-cholest-8-ene-4alpha-carboxylate is used to produce 5alpha-cholest-8-en-3-one.
5alpha-cholest-8-en-3-one is used to produce 5alpha-cholest-8-en-3beta-ol.
DHCR24 controls production of 24,25-dihydrolanosterol [PMID 1577721, 3356951, 3746668, 14404284, 23050906, 24095826].
DHCR7 controls production of cholesterol [PMID 9465114, 9634533, 9653161, 9683613, 14404284, 15670717 and 3 more].
EBP controls production of 5alpha-cholest-7-en-3beta-ol [PMID 10391218, 10391219, 11111101, 11969204, 14404284, 26114596].
FDFT1 controls production of squalene [PMID 1318747, 7864626, 10896663]; presqualene diphosphate(3-) [PMID 7864626].
HSD17B7 controls production of 4alpha-methyl-5alpha-cholest-8-en-3beta-ol, 5alpha-cholest-8-en-3beta-ol [PMID 12829805].
KCNH7 controls production of cholesta-5,7-dien-3beta-ol [PMID 10786622, 12189593].
LBR controls production of 4,4-dimethyl-5alpha-cholest-8-en-3beta-ol [PMID 11969204].
LSS controls production of lanosterol [PMID 5918048, 8593458, 14766201, 17925399, 17925400, 18830876 and 1 more].
NSDHL controls production of 4alpha-methyl-5alpha-cholest-8-en-3-one, 5alpha-cholest-8-en-3-one [PMID 10710235, 11969204].
SC5D controls production of cholesta-5,7-dien-3beta-ol [PMID 10344195, 10786622, 12189593, 12812989, 14404284, 26114596].
SQLE controls production of (S)-2,3-epoxysqualene [PMID 10666321].
TM7SF2 controls production of 4,4-dimethyl-5alpha-cholest-8-en-3beta-ol [PMID 11111101].

Genes (12): DHCR24, DHCR7, EBP, FDFT1, HSD17B7, KCNH7, LBR, LSS, NSDHL, SC5D, SQLE, TM7SF2
Small molecules (23): (S)-2,3-epoxysqualene; 2-trans,6-trans-farnesyl diphosphate(3-); 24,25-dihydrolanosterol; 3beta-hydroxy-4beta-methyl-5alpha-cholest-8-ene-4alpha-carboxylate; 3beta-hydroxy-5alpha-cholest-8-ene-4alpha-carboxylate; 4,4-dimethyl-5alpha-cholest-8-en-3beta-ol; 4,4-dimethyl-8,14-cholestadien-3beta-ol; 4alpha-methyl-5alpha-cholest-8-en-3-one; 4alpha-methyl-5alpha-cholest-8-en-3beta-ol; 5alpha-cholest-7-en-3beta-ol; 5alpha-cholest-8-en-3-one; 5alpha-cholest-8-en-3beta-ol; N-[(2-chlorophenyl)methyl]-1-[4-[[(2-chlorophenyl)methylamino]methyl]cyclohexyl]methanamine; cholesta-5,7-dien-3beta-ol; cholesterol; formate; lanosterol; presqualene diphosphate(3-); selenite(2-); squalene; tellurite; triparanol; zaragozic acid C

Pathway: cholesterol biosynthesis II (via 24,25-dihydrolanosterol)